Complex: GRIN1-P2RY4 complex
Species: Homo sapiens
Database: CORUM
Description: The P2Y4 receptor and the NMDAR1 subunit are inversely modulated in cerebellar granule neurons under glucose starvation (P2Y4 is upregulated and restored to basal levels by the neuroprotective P2 and NMDA antagonists, whereas NMDAR1 undergoes protein down-regulation again counteracted by the same antagonists). The upregulation of the P2Y4 in SH-SY5Y cells by transfection causes an inhibitory expression of the NMDAR1. Both P2Y4 and NMDAR1 actively participate to the metabolic impairment and the consequent cell death, although the elevated expression of the P2Y4 in SH-SY5Y cells by transfection is sufficient to cause hypoglycemic cell death. The purinergic metabotropic P2Y4 and the glutamatergic ionotropic NMDAR1 display strict co-localization and direct molecular association. P2Y4 is the first purinergic metabotropic receptor to be causal to cell death under conditions of metabolism impairment (PMID: 15383322).
Synonyms: NMDAR1-P2Y4 complex
Functions: plasma membrane; G protein-coupled receptor signaling pathway; ionotropic glutamate receptor signaling pathway; G protein-coupled purinergic nucleotide receptor signaling pathway; purinergic nucleotide receptor signaling pathway; ligand-gated ion channel signaling pathway
Cell line: HEK-293 cells
Purification: coimmunoprecipitation
Reference: PMID 15383322

Subunits (2):
- P2RY4 (pyrimidinergic receptor P2Y4): P2Y purinoceptor 4
- GRIN1 (glutamate ionotropic receptor NMDA type subunit 1): Glutamate receptor ionotropic, NMDA 1
